OptFlux repository model iOD907: Selenocompound metabolism and Spontaneous
Organism: Kluyveromyces lactis NRRL Y-1140
2 reactions.

1. R09367 C3 (Selenite+4Glutathione+2H+<=>Selenodiglutathione+Glutathionedisulfide+3H2O) (01680)
   4 C00051 Glutathione + C05684 Selenite + 2 C00080 H+ <=> C18870 Selenodiglutathione + C00127_Glutathione disulfide_C20H32N6O12S2 + 3 C00001 H2O  (cytoplasmic)

2. R09368 C3 (Selenodiglutathione+Glutathione<=>Glutathioselenol+Glutathionedisulfide) (00863)
   C00051 Glutathione + C18870 Selenodiglutathione <=> C00127_Glutathione disulfide_C20H32N6O12S2 + C18871 Glutathioselenol  (cytoplasmic)